MNXR194341: reaction in the MetaNetX namespace

Reaction: decanoate + holo-[ACP] + ATP = decanoyl-[ACP] + diphosphate + AMP
Not balanced or not checked.
Compounds:
- decanoate (MNXM1043; chebi:27689), C10H19O2, charge -1, SMILES CCCCCCCCCC(=O)[O-]
- holo-[ACP] (MNXM1091285; rheaG:9685)
- ATP (MNXM3; chebi:30616), C10H12N5O13P3, charge -4, SMILES NC1=NC=NC2=C1N=CN2[C@@H]1O[C@H](COP(=O)([O-])OP(=O)([O-])OP(=O)([O-])[O-])[C@@H](O)[C@H]1O
- decanoyl-[ACP] (MNXM1091251; rheaG:9640)
- diphosphate (MNXM11; chebi:33019), HO7P2, charge -3, SMILES [H]OP(=O)([O-])OP(=O)([O-])[O-]
- AMP (MNXM728294; chebi:456215), C10H12N5O7P, charge -2, SMILES NC1=NC=NC2=C1N=CN2[C@@H]1O[C@H](COP(=O)([O-])[O-])[C@@H](O)[C@H]1O

The same reaction in each source database:
- Rhea 65004: decanoate + holo-[ACP] + ATP = decanoyl-[ACP] + AMP + diphosphate
